Organism: Bos taurus
Type: enzyme
General function: Involved in bile acid:sodium symporter activity
Specific function: Transports sulfoconjugated steroid hormones, as well as taurolithocholic acid-3-sulfate and sulfoconjugated pyrenes in a sodium-dependent manner.

Associated metabolites
Sodium

Protein: Solute carrier family 10 member 6 (gene SLC10A6, UniProt A6QP84, BMDBP02292)